chlorobactene biosynthesis (MetaCyc pathway; reactions matched in BKMS-react)

1. lycopene = gamma-carotene
   enzyme: lycopene beta-cyclase (EC 5.5.1.19) [Arabidopsis thaliana LCY1]
   note: lycopene cyclase (see R03824); This enzyme catalyzes two reactions:  |FRAME: RXN1F-150|  |FRAME: RXN1F-151|  Requires NAD(P)H. Also acts on neurosporene to give β-zeacarotene. The hydrogen introduced at C-2 is from water not NAD(P)H.; natural substrates
   ids: KEGG R05341; MetaCyc RXN1F-150; BRENDA BS417227
2. gamma-carotene + 2 acceptor = chlorobactene + 2 reduced acceptor
   enzyme: carotenoid phi-ring synthase (EC 1.3.99.39)
   note: multi-step reaction; natural substrates, multi-step reaction, generic
   ids: KEGG R07541; MetaCyc RXN-19135; BRENDA BS443577
Gene names in square brackets are Swiss-Prot proteins with that EC number.